# MFS transporter, ACS family, glucarate transporter
KEGG ortholog K03535
Symbol: gudP

[Functional classification]
* KEGG Orthology (KO) > Brite Hierarchies > Protein families: signaling and cellular processes > Transporters
* Transporters > Major facilitator superfamily (MFS) > Organic acid transporters > Anion:cation symporter (ACS) family

[Genes in model organisms]
* Escherichia coli K-12 MG1655: gudP
* Bacillus subtilis subsp. subtilis 168: gudP

[Cross-references]
* COG: COG2271
* TC: 2.A.1.14.1 2.A.1.14.40

[References]
* Monterrubio R et al. A common regulator for the operons encoding the enzymes involved in D-galactarate, D-glucarate, and D-glycerate utilization in Escherichia coli. J Bacteriol 182:2672-4 (2000) doi:10.1128/JB.182.9.2672-2674.2000
